The Microcin E492/C24 (Microcin E492) Family (TC 1.C.58)

Transporter Classification Database family. Class 1: Channels/Pores; subclass 1.C: Pore-Forming Toxins (Proteins and Peptides). 7 transport systems.

1.C.58.1.1  Microcin E492 (Bieler et al., 2006). Exhibits anti-bacterial and anti-tumor activities due to pore formation (Lagos et al. 2009).
  Example: Microcin E492 precursor of Klebsiella pneumoniae [Enteric bacteria]
  Substrates: cation
  Protein: mceA (Q9Z4N4) - Microcin E492 - Klebsiella pneumoniae - Cell outer membrane / Lipid-anchor
  PMIDs: 9864332, 11751140, 12890026, 15102848, 7682973

1.C.58.1.2  Microcin C24Enteric bacteriaMicrocin C24 of E. coli
  Substrates: cation
  Protein: mcnN (Q46971) - Microcin N - Escherichia coli - Cell outer membrane / Lipid-anchor

1.C.58.1.3  Microciin of 92 aas and 1 TMS.
  Example: Microcin of Biostraticola sp.
  Protein: WP_136992360.1 - microcin - Biostraticola sp. BGMRC 2031 - 1 TMS

1.C.58.1.4  Uncharacterized protein of 95 aas and 1 TMS.
  Example: UP of Raoultella terrigena
  Protein: WP_128877221.1 - hypothetical protein - Raoultella terrigena - 1 TMS

1.C.58.1.5  Uncharacterized protein of 105 aas and 1 TMS.
  Example: UP of Yersinia intermedia
  Protein: WP_050072534.1 - hypothetical protein - Yersinia intermedia - 1 TMS

1.C.58.1.6  Uncharacterized protein of 96 aas and 1 TMS.
  Example: UP of Morganella morganii
  Protein: WP_025151693.1 - hypothetical protein - Morganella morganii - 1 TMS

1.C.58.1.7  Uncharacterized protein of 68 aas and 1 TMS.
  Example: UP of Erwinia oleae
  Protein: WP_034945104.1 - hypothetical protein - Erwinia oleae - 1 TMS